MNXR123143: protein-N(pi)-phosphohistidine--2-O-alpha-mannosyl-D-glycerate phosphotransferase

Reaction: an [HPr protein]-Npi-phospho-L-histidine (MNXM162243) [side 1] + (2R)-2-O-(alpha-D-mannosyl)-glycerate (MNXM730320) [side 2] = an [HPr]-L-histidine (MNXM162244) [side 1] + (2R)-2-O-(6-phospho-alpha-D-mannosyl)-glycerate (MNXM734567) [side 1]
Mass and charge balanced. Transport between compartments.
Compounds:
- an [HPr protein]-Npi-phospho-L-histidine (MNXM162243; metacycM:Hpr-pi-phospho-L-histidines), C6H6N3O4P*2, charge -2, SMILES [*]N[C@@H](CC1=CN=CN1P(=O)([O-])[O-])C([*])=O
- (2R)-2-O-(alpha-D-mannosyl)-glycerate (MNXM730320; chebi:57541), C9H15O9, charge -1, SMILES O=C([O-])[C@@H](CO)O[C@H]1O[C@H](CO)[C@@H](O)[C@H](O)[C@@H]1O
- an [HPr]-L-histidine (MNXM162244; metacycM:Hpr-Histidine), C6H7N3O*2, charge 0, SMILES [*]N[C@@H](CC1=CNC=N1)C([*])=O
- (2R)-2-O-(6-phospho-alpha-D-mannosyl)-glycerate (MNXM734567; chebi:60331), C9H14O12P, charge -3, SMILES O=C([O-])[C@@H](CO)O[C@H]1O[C@H](COP(=O)([O-])[O-])[C@@H](O)[C@H](O)[C@@H]1O
EC numbers: 2.7.1.195 (protein-N(pi)-phosphohistidine--2-O-alpha-mannosyl-D-glycerate phosphotransferase)

The same reaction in each source database:
- MetaCyc RXN0-2522: an [HPr protein]-Npi-phospho-L-histidine [inside] + 2-O-(alpha-D-mannosyl)-D-glycerate [outside] => 2-O-(6-phospho-alpha-D-mannosyl)-D-glycerate [inside] + an [HPr]-L-histidine [inside]
